Kinetic measurements of one enzymatic reaction
Saccharomyces cerevisiae: dolichyl-phosphate beta-D-mannosyltransferase (EC 2.4.1.83), DPM1 (P14020). Source: In vitro phosphorylation by cAMP-dependent protein kinase up-regulates recombinant Saccharomyces cerevisiae mannosylphosphodolichol synthase (PMID 15548536).
  forward direction; rate law Michaelis-Menten; recombinant; pH 7, 37 °C; Km(GDPmannose) 1.1e-06 M, kcat/Km(GDPmannose) 6.4e+07 M^-1 s^-1, Vmax 2.263e-06 to 2.445e-06 mol s^-1 g^-1, concentration(GDPmannose) 0 to 5e-06 M, concentration(Dolichyl phosphate) 0.1 mg/ml, kcat 70.9 s^-1
  forward direction; rate law Michaelis-Menten; recombinant; pH 7, 37 °C; concentration(Dolichyl phosphate) 0.1 mg/ml, Km(GDPmannose) 1.2e-06 M, Vmax 3.933e-07 to 4.183e-07 mol s^-1 g^-1, kcat 12.1 s^-1, concentration(GDPmannose) 0 to 5e-06 M, kcat/Km(GDPmannose) 1e+07 M^-1 s^-1

Reaction: GDPmannose + Dolichyl phosphate <-> GDP + Dolichyl phosphate D-mannose (SABIO-RK)